Pathway figure: Different pathways of NFKB activation
Paper: To be an ally or an adversary in bladder cancer: the NF-κB story has not unfolded. Neelam Mukherjee, et al. Carcinogenesis. 2015 Mar;36(3):299-306. PMC4425835, F2
Candidate Homo sapiens genes, from OCR of the figure and alias matching: IKBKG, MAP3K14, MAP4K4, RELA, SYT1, GORASP1, WNK1, RELB, FKBP4, GTF2H4, NFKB2, PMPCB, PSIP1, H3P42, CD40, ARHGEF7, ASCC1, H3P40, CSNK2A1, CSNK2A2, CSNK2B, CHUK, IKBKB, ATM

Caption: Different pathways of NF-κB activation. Classical NF-κB pathway is activated through phosphorylation of IκB by IKKβ. Proteasomal degradation of IκB after ubiquitination allows translocation of the p65/p50 dimer to the nucleus and transactivation of target genes. The alternative pathway utilizes NF-κB-inducing kinase (NIK) to activate IKKα, which induces proteolytic processing of p100 to p52 followed by translocation of RelB/p52 to the nucleus and transactivation of target genes. The atypical pathways include IκB degradation either through casein kinase 2/calpain- or through ATM and subsequent ubiquitination of NEMO to activate NF-κB-mediated transcription. Adapted from Hoesel and Schmid () and Godwin et al. ().
